SOCS7: innate immunity interactions
Curated in InnateDB. Organism: Homo sapiens.

IRS1 physically interacts with SOCS7 (physical interaction). anti tag coimmunoprecipitation, kidney cell line, PMID 16127460
MIR145 interacts with SOCS7 (transcriptional regulation; MIR145 rna, SOCS7 rna). enzymatic study, PMID 23392170
SEPT6 physically interacts with SOCS7 (physical interaction). coimmunoprecipitation, epithelial cell, cervical cancer cell line, PMID 17803907; anti tag coimmunoprecipitation, kidney cell line, PMID 17803907
SOCS7 physically interacts with INSR (physical interaction). anti tag coimmunoprecipitation, kidney cell line, PMID 16127460
SOCS7 physically interacts with NCK1 (physical interaction). anti tag coimmunoprecipitation, kidney cell line, PMID 17803907; two hybrid, PMID 9344857; pull down, PMID 9344857
SOCS7 physically interacts with STAT3 (physical interaction). two hybrid, PMID 15677474; anti tag coimmunoprecipitation, kidney cell line, PMID 15677474